Organism: Homo sapiens
Assembly: Heteroundecamer

Components:
the complex MCM complex (CPX-2940), 1 copy
the complex GINS complex (CPX-787), 1 copy
CDC45 (Cell division control protein 45 homolog, UniProt O75419), 1 copy

All protein subunits: CDC45, GINS1, GINS2, GINS3, GINS4, MCM2, MCM3, MCM4, MCM5, MCM6, MCM7
Disease: Cancer [MONDO:0004992]: A tumor composed of atypical neoplastic, often pleomorphic cells that invade other tissues. Malignant neoplasms often metastasize to distant anatomic sites and may recur after excision. The most common malignant neoplasms are carcinomas (adenocarcinomas or squamous cell carcinomas), Hodgkin and non-Hodgkin lymphomas, leukemias, melanomas, and sarcomas.
EC: 3.6.4.12
PDB structures: 2e9x, 2eho, 2q9q
hu.MAP: huMAP3_06278.1
Evidence: biological system reconstruction evidence based on inference from background scientific knowledge used in manual assertion (ECO:0005547)
References: PMID 22474384, PMID 16798881, PMID 29651420

Complex: CMG helicase complex
Complex Portal accession: CPX-4526
Also called: Cdc45-MCM-GINS complex; Cdc45/Mcm2-7/GINS complex

DNA helicase that unwinds or rearranges duplex DNA during replication, recombination and repair. Surrounds the leading strand during DNA replication and recruits the DNA polymerase epsilon complex (CPX-2108) for leading-strand synthesis. CDC45 adds the GINS complex (CPX-787) onto each MCM complex (CPX-2940) to form two active CMG helicases that surround each strand of parental DNA. CMG then translocates along single-strand DNA in the 3-prime to 5-prime direction for bidirectional replication.The complex unwinds duplex regions up to 500 bp. Defects in CMG complex appear to correlate with genome instability and cancer.

Properties: The complex has a 20 A diameter opening at the bottom N-terminal domain (NTD) ring of the the MCM2-7 core forms a two-tiered ring structure, where the leading strand exits the MCM2-7 axial channel. The axial channel in the NTD ring is partially obstructed by two protruding loops that connect the first two beta-strands of the OB sub-domains (IPR033762) in MCM4 and MCM7 which are positioned directly below the ssDNA pore of the C-terminal domain (CTD)-the MCM2-7 complex ring where DNA enters. The CTD motor ring appears to tilt up and down relative to a rigid NTD ring-CDC45-GINS platform

Gene Ontology: helicase activity (GO:0004386); single-stranded DNA binding (GO:0003697); CMG complex (GO:0071162); ATPase activity (GO:0016887); nucleus (GO:0005634); DNA replication (GO:0006260)